# B4galt3, UDP-Gal:betaGlcNAc beta 1,4-galactosyltransferase, polypeptide 3 (Mus musculus)

Lipid-related gene in the LIPID MAPS Proteome Database (LMP004042). Gene ID 57370. UniProt Q3U260.

Synonyms: 9530061M23Rik; AA104562; AW125175; ESTM26; ESTM6; R74981
Map Location: 1 H3 1 79.29 cM
GO function: transferase activity, transferring glycosyl groups (IEA)
GO process: carbohydrate metabolic process (IEA)
GO component: extracellular vesicular exosome (IEA); Golgi apparatus (IEA)
Domains: Beta-1,4-galactosyltransferase; Galactosyltransferase, C-terminal; Galactosyltransferase, N-terminal; Nucleotide-diphospho-sugar transferases